Text mining of the figure suggests these Homo sapiens genes: ALDH2, ADH5, SPRTN, TDP1, TDP2

Caption: A Under physiological conditions, HSPCs are protected against formaldehyde by a previously described “2-Tier” system: ADH5 and ALDH2 detoxify formaldehyde into the less reactive metabolite formate (1st tier of protection) while the FA DNA repair pathway repairs ICLs (2nd tier of protection). Infrequent DPCs are digested by SPRTN and TDP1/2. B Newly described “3-Tier” system where HSPCs challenged by elevated levels of formaldehyde accumulate not only ICLs but also DPC-induced toxic DSBs which are repaired by Polθ-mediated TMEJ (3rd tier). Created using Biorender.com
Paper: ADH5/ALDH2 dehydrogenases and DNA polymerase theta protect normal and malignant hematopoietic cells from formaldehyde challenge: therapeutic implications. Jessica Atkins, et al. Leukemia. 2025 Jul 10;39(9). PMC12380611, F6
Pathway figure: Polθ collaborates with ADH5 and ALDH2 to protect normal and malignant HSPCs against formaldehyde challenge
